Relations of Homo sapiens TPT1P9 in Comparative Toxicogenomics Database, through Pathway Commons

TPT1P9 is affected by chloropicrin [PMID 26352163, 28476498]; zoledronic acid [PMID 24714768].